Relations of Homo sapiens MGLL in Recon X, through Pathway Commons
The pairs below are inferred automatically from reactions and complexes. Any citations are for those, not for the pair itself.

MGLL catalyses a step that follows the step catalysed by LPL [PMID 1969408, 9495531].
MGLL catalyses a step that precedes the step catalysed by DHFR [PMID 6753936, 6815419, 8916913, 9495531, 9693960, 11716357]; GK [PMID 1249056, 3955067, 7295321, 9495531, 9719371, 11470505 and 7 more]; GK2 [PMID 1249056, 3955067, 7295321, 9495531, 11470505, 15272052 and 6 more].
MGLL controls production of glycerol [PMID 1249056, 3955067, 7295321, 9495531, 11470505, 15272052 and 5 more].